Ethanol (part 14 of 16)
Mus musculus, Comparative Toxicogenomics Database, MeSH D000431

- CAT gene mutant form promotes the reaction [Ethanol results in decreased head morphogenesis], in Embryo, Mammalian, Head (PMID 26074427)
- [CAT protein binds to Polyethylene Glycols] inhibits the reaction [CAT gene mutant form promotes the reaction [Ethanol results in decreased head morphogenesis]], in Embryo, Mammalian, Head (PMID 26074427)
- Ethanol results in decreased head morphogenesis, in Embryo, Mammalian, Head (PMID 26074427)
- Ethanol affects heart development, in Embryo, Mammalian, Heart (PMID 19091803)
- Folic Acid inhibits the reaction [Ethanol affects heart development], in Embryo, Mammalian, Heart (PMID 19091803)
- [Dietary Fats co-treated with Cholesterol, Dietary co-treated with Dietary Sucrose co-treated with Fructose co-treated with Ethanol] results in increased hepatic stellate cell activation, in Hepatic Stellate Cells (PMID 37271273)
- [[Dietary Fats co-treated with Cholesterol, Dietary co-treated with Dietary Sucrose co-treated with Fructose co-treated with Ethanol] results in increased hepatic stellate cell activation] which results in increased expression of ACTA2 protein, in Hepatic Stellate Cells (PMID 37271273)
- Ethanol results in increased hepatic stellate cell activation, in Hepatic Stellate Cells (PMID 37271273)
- [Ethanol results in increased hepatic stellate cell activation] which results in increased expression of ACTA2 protein, in Hepatic Stellate Cells (PMID 37271273)
- Ethanol affects hindbrain development, in Embryo, Mammalian, Rhombencephalon (PMID 19091803)
- Folic Acid inhibits the reaction [Ethanol affects hindbrain development], in Embryo, Mammalian, Rhombencephalon (PMID 19091803)
- Ethanol results in decreased hippocampus development, in Hippocampus (PMID 23544149)
- Ethanol results in increased histone H3 deacetylation, in Neural Crest, Cell Line (PMID 29069573)
- sulforaphane inhibits the reaction [Ethanol results in increased histone H3 deacetylation], in Neural Crest, Cell Line (PMID 29069573)
- [Ethanol co-treated with Carbon Tetrachloride] results in increased histone H3-K27 acetylation, in Kidney (PMID 28285099)
- Ethanol results in decreased histone H3-K36 dimethylation, in Prefrontal Cortex (PMID 29018328)
- Ethanol results in decreased histone H3-K36 methylation, in Prefrontal Cortex (PMID 29018328)
- Ethanol results in decreased histone H3-K36 trimethylation, in Prefrontal Cortex (PMID 29018328)
- [Ethanol co-treated with Carbon Tetrachloride] results in increased histone H3-K4 trimethylation, in Kidney (PMID 28285099)
- [Ethanol co-treated with Carbon Tetrachloride] results in increased histone H3-K56 acetylation, in Kidney (PMID 28285099)
- Ethanol affects histone H3-K9 dimethylation, in Hippocampus (PMID 30143782)
- Rimonabant inhibits the reaction [Ethanol affects histone H3-K9 dimethylation], in Hippocampus (PMID 30143782)
- Roscovitine inhibits the reaction [Ethanol affects histone H3-K9 dimethylation], in Hippocampus (PMID 30143782)
- [Ethanol co-treated with Carbon Tetrachloride] results in increased histone H3-K9 trimethylation, in Kidney (PMID 28285099)
- [Ethanol co-treated with Carbon Tetrachloride] results in increased histone H4-K16 acetylation, in Kidney (PMID 28285099)
- [Ethanol co-treated with Carbon Tetrachloride] results in increased histone H4-K20 trimethylation, in Kidney (PMID 28285099)
- Ethanol results in increased host-mediated regulation of intestinal microbiota composition, in Feces (PMID 35526736)
- [Ethanol co-treated with Galactose] affects hydrogen peroxide metabolic process, in Serum (PMID 33516661)
- [[Ethanol co-treated with Galactose] affects hydrogen peroxide metabolic process] which results in increased abundance of Hydrogen Peroxide, in Serum (PMID 33516661)
- 4-O-methylhonokiol inhibits the reaction [[Ethanol co-treated with Carbon Tetrachloride] results in increased inflammatory response], in Liver (PMID 28689299)
- 5,7-dihydroxy-6-methoxy-2-phenylchromen-4-one inhibits the reaction [Ethanol results in increased inflammatory response], in Liver (PMID 29476730)
- [Ethanol co-treated with Carbon Tetrachloride] results in increased inflammatory response, in Liver (PMID 28689299)
- Ethanol results in increased inflammatory response, in Liver (PMID 26769846, 29476730, 34192554)
- HIF1A protein inhibits the reaction [5,7-dihydroxy-6-methoxy-2-phenylchromen-4-one inhibits the reaction [Ethanol results in increased inflammatory response]], in Liver (PMID 29476730)
- NFATC4 protein affects the reaction [Ethanol results in increased inflammatory response], in Liver (PMID 34192554)
- RIPK3 protein affects the reaction [Ethanol results in increased inflammatory response], in Liver (PMID 26769846)
- diallyl disulfide inhibits the reaction [Ethanol results in decreased intestinal epithelial structure maintenance], in Intestine, Small, Intestinal Mucosa (PMID 35526736)
- Ethanol results in decreased intestinal epithelial structure maintenance, in Intestine, Small, Intestinal Mucosa (PMID 35526736)
- Ethanol affects iron ion homeostasis, in Blood (PMID 34590183)
- Ethanol affects iron ion homeostasis, in Liver (PMID 34590183)
- Ethanol affects iron ion homeostasis, in Brain (PMID 34590183)
- Ethanol affects iron ion homeostasis, in Serum (PMID 34864093)
- Ethanol affects iron ion homeostasis, in Heart Atria (PMID 34864093)
- [Ethanol affects iron ion homeostasis] which results in increased abundance of Iron, in Blood (PMID 34590183)
- [Ethanol affects iron ion homeostasis] which results in increased abundance of Iron, in Liver (PMID 34590183)
- [Ethanol affects iron ion homeostasis] which results in increased abundance of Iron, in Brain (PMID 34590183)
- [Ethanol affects iron ion homeostasis] which results in increased abundance of Iron, in Serum (PMID 34864093)
- [Ethanol affects iron ion homeostasis] which results in increased abundance of Iron, in Heart Atria (PMID 34864093)
- ferrostatin-1 inhibits the reaction [[Ethanol affects iron ion homeostasis] which results in increased abundance of Iron], in Serum (PMID 34864093)
- ferrostatin-1 inhibits the reaction [[Ethanol affects iron ion homeostasis] which results in increased abundance of Iron], in Heart Atria (PMID 34864093)
- Ethanol results in increased iron ion import across cell outer membrane, in Liver (PMID 24746831)
- Quercetin inhibits the reaction [Ethanol results in increased iron ion import across cell outer membrane], in Liver (PMID 24746831)
- dihydromyricetin inhibits the reaction [Ethanol results in increased lactate dehydrogenase activity], in Serum (PMID 28419832)
- Ethanol results in increased lactate dehydrogenase activity, in Serum (PMID 28419832, 34192554)
- Ethanol affects lactate metabolic process, in Liver (PMID 39988212)
- [Ethanol affects lactate metabolic process] which results in increased abundance of Lactic Acid, in Liver (PMID 39988212)
- Zanamivir inhibits the reaction [[Ethanol affects lactate metabolic process] which results in increased abundance of Lactic Acid], in Liver (PMID 39988212)
- Ethanol results in increased L-alanine:2-oxoglutarate aminotransferase activity, in Liver (PMID 39988212)
- [Ethanol results in increased L-alanine:2-oxoglutarate aminotransferase activity] which results in increased activity of GPT protein, in Liver (PMID 39988212)
- Zanamivir inhibits the reaction [Ethanol results in increased L-alanine:2-oxoglutarate aminotransferase activity], in Liver (PMID 39988212)
- Zanamivir inhibits the reaction [[Ethanol results in increased L-alanine:2-oxoglutarate aminotransferase activity] which results in increased activity of GPT protein], in Liver (PMID 39988212)
- Ethanol inhibits the reaction [BMP2 protein results in increased lamellipodium assembly], in Myoblasts, Cell Line (PMID 34687774)
- 5,7-dihydroxy-6-methoxy-2-phenylchromen-4-one inhibits the reaction [Ethanol results in increased L-aspartate:2-oxoglutarate aminotransferase activity], in Serum (PMID 29476730)
- BAY 60-6583 inhibits the reaction [Ethanol results in increased L-aspartate:2-oxoglutarate aminotransferase activity], in Serum (PMID 35143882)
- [Bicuculline co-treated with Ethanol] results in increased L-aspartate:2-oxoglutarate aminotransferase activity, in Serum (PMID 29044621)
- dihydromyricetin inhibits the reaction [Ethanol results in increased L-aspartate:2-oxoglutarate aminotransferase activity], in Serum (PMID 28419832)
- Ethanol results in increased L-aspartate:2-oxoglutarate aminotransferase activity, in Serum (PMID 28419832, 28797650, 29044621)
- Ethanol results in increased L-aspartate:2-oxoglutarate aminotransferase activity, in Plasma (PMID 31785310)
- Ethanol results in increased L-aspartate:2-oxoglutarate aminotransferase activity, in Liver (PMID 39988212)
- [ethylene dichloride co-treated with Ethanol] results in increased L-aspartate:2-oxoglutarate aminotransferase activity, in Serum (PMID 37150348)
- gamma-Aminobutyric Acid inhibits the reaction [Ethanol results in increased L-aspartate:2-oxoglutarate aminotransferase activity], in Serum (PMID 29044621)
- HIF1A protein inhibits the reaction [5,7-dihydroxy-6-methoxy-2-phenylchromen-4-one inhibits the reaction [Ethanol results in increased L-aspartate:2-oxoglutarate aminotransferase activity]], in Serum (PMID 29476730)
- kaempferol inhibits the reaction [Ethanol results in increased L-aspartate:2-oxoglutarate aminotransferase activity], in Plasma (PMID 31785310)
- Muscimol inhibits the reaction [Ethanol results in increased L-aspartate:2-oxoglutarate aminotransferase activity], in Serum (PMID 29044621)
- [NFE2L2 protein affects the susceptibility to Ethanol] which affects L-aspartate:2-oxoglutarate aminotransferase activity, in Plasma (PMID 30248482)
- Plant Extracts inhibits the reaction [Ethanol results in increased L-aspartate:2-oxoglutarate aminotransferase activity], in Serum (PMID 28797650)
- Silymarin inhibits the reaction [Ethanol results in increased L-aspartate:2-oxoglutarate aminotransferase activity], in Serum (PMID 28797650)
- Zanamivir inhibits the reaction [Ethanol results in increased L-aspartate:2-oxoglutarate aminotransferase activity], in Liver (PMID 39988212)
- Ethanol results in increased leukocyte chemotaxis involved in inflammatory response, in Liver (PMID 34405320)
- pterostilbene inhibits the reaction [Ethanol results in increased leukocyte chemotaxis involved in inflammatory response], in Liver (PMID 34405320)
- SESN2 protein promotes the reaction [pterostilbene inhibits the reaction [Ethanol results in increased leukocyte chemotaxis involved in inflammatory response]], in Liver (PMID 34405320)
- Cimetidine inhibits the reaction [Ethanol results in increased leukocyte migration involved in inflammatory response], in Gastric Mucosa (PMID 27983966)
- costunolide inhibits the reaction [Ethanol results in increased leukocyte migration involved in inflammatory response], in Stomach (PMID 26970604)
- dehydrocostus lactone inhibits the reaction [Ethanol results in increased leukocyte migration involved in inflammatory response], in Stomach (PMID 26970604)
- dihydromyricetin inhibits the reaction [Ethanol results in increased leukocyte migration involved in inflammatory response], in Liver (PMID 28419832)
- Drugs, Chinese Herbal inhibits the reaction [Ethanol results in increased leukocyte migration involved in inflammatory response], in Gastric Mucosa (PMID 27983966)
- Ethanol results in increased leukocyte migration involved in inflammatory response, in Stomach (PMID 26970604)
- Ethanol results in increased leukocyte migration involved in inflammatory response, in Gastric Mucosa (PMID 27983966)
- Ethanol results in increased leukocyte migration involved in inflammatory response, in Liver (PMID 28419832)
- Omeprazole inhibits the reaction [Ethanol results in increased leukocyte migration involved in inflammatory response], in Stomach (PMID 26970604)
- Ethanol affects limb development, in Embryo, Mammalian, Forelimb (PMID 19091803)
- Ethanol affects limb development, in Embryo, Mammalian, Hindlimb (PMID 19091803)
- Folic Acid inhibits the reaction [Ethanol affects limb development], in Embryo, Mammalian, Forelimb (PMID 19091803)
- Folic Acid inhibits the reaction [Ethanol affects limb development], in Embryo, Mammalian, Hindlimb (PMID 19091803)
- Ethanol results in increased lipase activity, in Plasma (PMID 30248482)
- NFE2L2 protein affects the reaction [Ethanol results in increased lipase activity], in Plasma (PMID 30248482)
- dihydromyricetin inhibits the reaction [Ethanol results in increased lipid biosynthetic process], in Liver (PMID 28419832)
- Ethanol results in increased lipid biosynthetic process, in Liver (PMID 28419832)
- 5-aminoisoquinolinone inhibits the reaction [[Ethanol results in increased lipid catabolic process] which results in increased abundance of 4-hydroxy-2-nonenal], in Liver (PMID 27984176)
- Berberine inhibits the reaction [Ethanol results in increased lipid catabolic process], in Liver (PMID 25455889)
- [[Bicuculline co-treated with Ethanol] results in increased lipid catabolic process] which results in increased abundance of Malondialdehyde, in Hepatocytes (PMID 29044621)
- boldine inhibits the reaction [[[Ethanol co-treated with Hydrochloric Acid] affects lipid catabolic process] which results in increased abundance of Lipid Peroxides], in Stomach, Cell Membrane (PMID 32531310)
- Cimetidine inhibits the reaction [Ethanol results in increased lipid catabolic process], in Gastric Mucosa (PMID 27983966)
- Cimetidine inhibits the reaction [Ethanol results in increased lipid catabolic process], in Plasma (PMID 27983966)
- costunolide inhibits the reaction [Ethanol results in increased lipid catabolic process], in Plasma (PMID 26970604)
- Cyanamide promotes the reaction [Ethanol results in increased lipid catabolic process], in Hepatocytes, Cells, Cultured (PMID 16540368)
- dehydrocostus lactone inhibits the reaction [Ethanol results in increased lipid catabolic process], in Plasma (PMID 26970604)
- dihydromyricetin inhibits the reaction [Ethanol results in increased lipid catabolic process], in Liver (PMID 28419832)
- Drugs, Chinese Herbal inhibits the reaction [Ethanol results in increased lipid catabolic process], in Gastric Mucosa (PMID 27983966)
- Drugs, Chinese Herbal inhibits the reaction [Ethanol results in increased lipid catabolic process], in Plasma (PMID 27983966)
- Ethanol affects lipid catabolic process, in Liver (PMID 33017621)
- [Ethanol affects lipid catabolic process] which results in increased abundance of Malondialdehyde, in Liver (PMID 33017621)
- [Ethanol co-treated with Galactose] affects lipid catabolic process, in Brain (PMID 33516661)
- [[Ethanol co-treated with Galactose] affects lipid catabolic process] which results in increased abundance of Malondialdehyde, in Brain (PMID 33516661)
- [Ethanol co-treated with Hydrochloric Acid] affects lipid catabolic process, in Stomach, Cell Membrane (PMID 32531310)
- [[Ethanol co-treated with Hydrochloric Acid] affects lipid catabolic process] which results in increased abundance of Lipid Peroxides, in Stomach, Cell Membrane (PMID 32531310)
- Ethanol promotes the reaction [[Galactose affects lipid catabolic process] which results in increased abundance of Malondialdehyde], in Serum (PMID 33516661)
- Ethanol results in increased lipid catabolic process, in Liver (PMID 25455889, 27984176, 28419832)
- Ethanol results in increased lipid catabolic process, in Hepatocytes, Cells, Cultured (PMID 16540368)
- Ethanol results in increased lipid catabolic process, in Plasma (PMID 26970604, 27983966)
- Ethanol results in increased lipid catabolic process, in Gastric Mucosa (PMID 27983966)
- Ethanol results in increased lipid catabolic process, in Stomach (PMID 28849987)
- Ethanol results in increased lipid catabolic process, in Hepatocytes (PMID 29044621)
- [Ethanol results in increased lipid catabolic process] which results in increased abundance of 4-hydroxy-2-nonenal, in Liver (PMID 27984176)
- [Ethanol results in increased lipid catabolic process] which results in increased abundance of Malondialdehyde, in Hepatocytes (PMID 29044621)
- Fomepizole inhibits the reaction [Ethanol results in increased lipid catabolic process], in Hepatocytes, Cells, Cultured (PMID 16540368)
- gamma-Aminobutyric Acid inhibits the reaction [[Ethanol results in increased lipid catabolic process] which results in increased abundance of Malondialdehyde], in Hepatocytes (PMID 29044621)
- Muscimol inhibits the reaction [[Ethanol results in increased lipid catabolic process] which results in increased abundance of Malondialdehyde], in Hepatocytes (PMID 29044621)
- N-(oxo-5,6-dihydrophenanthridin-2-yl)-N,N-dimethylacetamide hydrochloride inhibits the reaction [[Ethanol results in increased lipid catabolic process] which results in increased abundance of 4-hydroxy-2-nonenal], in Liver (PMID 27984176)
- Omeprazole inhibits the reaction [Ethanol results in increased lipid catabolic process], in Plasma (PMID 26970604)
- Omeprazole inhibits the reaction [Ethanol results in increased lipid catabolic process], in Stomach (PMID 28849987)
- PARP1 protein affects the reaction [[Ethanol results in increased lipid catabolic process] which results in increased abundance of 4-hydroxy-2-nonenal], in Liver (PMID 27984176)
- Plant Extracts inhibits the reaction [Ethanol results in increased lipid catabolic process], in Liver (PMID 28797650)
- Silymarin inhibits the reaction [Ethanol results in increased lipid catabolic process], in Liver (PMID 28797650)
- Starch inhibits the reaction [Ethanol results in increased lipid catabolic process], in Stomach (PMID 28849987)
- Vitamin E inhibits the reaction [Ethanol results in increased lipid catabolic process], in Hepatocytes, Cells, Cultured (PMID 16540368)
- Cannabidiol inhibits the reaction [Ethanol results in increased lipid droplet formation], in Liver (PMID 28935932)
- CNR1 protein affects the reaction [Ethanol results in increased lipid droplet formation], in Liver (PMID 31912162)
- EGF protein inhibits the reaction [Ethanol results in increased lipid droplet formation], in Liver (PMID 32237978)
- Ethanol results in increased lipid droplet formation, in Liver (PMID 27984176, 28119953, 28882574)
- Ethanol results in increased lipid droplet formation, in Liver, Hepatocytes (PMID 26858005)
- Ethanol results in increased lipid droplet formation, in Hepatocytes, Cell Line (PMID 29630881, 37271273)
- Ethanol results in increased lipid droplet formation, in Hepatocytes, Intracellular Space (PMID 29044621)
- Ethanol results in increased lipid droplet formation, in Hepatocytes (PMID 33017621)
- Ethanol results in increased lipid droplet formation, in Hepatocytes, Cells, Cultured (PMID 34995708)
- Ethanol results in increased lipid droplet formation, in Liver, Cytoplasm (PMID 35429548)
- [Ethanol results in increased lipid droplet formation] which results in increased abundance of Triglycerides, in Liver, Cytoplasm (PMID 35429548)
- [Fructose co-treated with Ethanol] results in increased lipid droplet formation, in Liver, Hepatocytes (PMID 26858005)
- gadolinium chloride inhibits the reaction [Ethanol results in increased lipid droplet formation], in Liver (PMID 28882574)
- N-(oxo-5,6-dihydrophenanthridin-2-yl)-N,N-dimethylacetamide hydrochloride inhibits the reaction [Ethanol results in increased lipid droplet formation], in Liver (PMID 29317476)
- olaparib inhibits the reaction [Ethanol results in increased lipid droplet formation], in Liver (PMID 29317476)
- [Palmitic Acid co-treated with Ethanol] results in increased lipid droplet formation, in Hepatocytes, Cell Line (PMID 37271273)
- rucaparib inhibits the reaction [Ethanol results in increased lipid droplet formation], in Liver (PMID 29317476)
- Silymarin inhibits the reaction [Ethanol results in increased lipid droplet formation], in Liver (PMID 39862944)
- Sorbitol promotes the reaction [Ethanol results in increased lipid droplet formation], in Hepatocytes, Cell Line (PMID 29630881)
- timosaponin B-II inhibits the reaction [Ethanol results in increased lipid droplet formation], in Liver (PMID 39862944)
- withaferin A inhibits the reaction [Ethanol affects lipid droplet formation], in Liver (PMID 34995708)
- withaferin A inhibits the reaction [Ethanol results in increased lipid droplet formation], in Hepatocytes, Cells, Cultured (PMID 34995708)
- Ethanol results in increased lipid droplet organization, in Hepatocytes (PMID 27837167)
- HIF1A affects the reaction [tetramethylpyrazine inhibits the reaction [Ethanol results in increased lipid droplet organization]], in Hepatocytes (PMID 27837167)
- NFE2L2 affects the reaction [tetramethylpyrazine inhibits the reaction [Ethanol results in increased lipid droplet organization]], in Hepatocytes (PMID 27837167)
- tetramethylpyrazine inhibits the reaction [Ethanol results in increased lipid droplet organization], in Hepatocytes (PMID 27837167)
- [Ethanol affects lipid homeostasis] which results in increased abundance of Lipids, in Liver, Cell Line (PMID 36535314)
- [[perfluorooctane sulfonic acid co-treated with Ethanol] affects lipid homeostasis] which results in increased abundance of Triglycerides, in Plasma (PMID 40347464)
- [[perfluorooctane sulfonic acid co-treated with Ethanol] affects lipid homeostasis] which results in increased abundance of Triglycerides, in Liver (PMID 40347464)
- Thymol inhibits the reaction [[Ethanol affects lipid homeostasis] which results in increased abundance of Lipids], in Liver, Cell Line (PMID 36535314)
- Carbenoxolone inhibits the reaction [[Ethanol co-treated with Hydrochloric Acid] results in increased lipid oxidation], in Gastric Mucosa (PMID 32006539)
- Carbenoxolone inhibits the reaction [[[Ethanol co-treated with Hydrochloric Acid] results in increased lipid oxidation] which results in increased abundance of Lipid Peroxides], in Gastric Mucosa (PMID 32006539)
- cobaltiprotoporphyrin inhibits the reaction [Ethanol results in increased lipid oxidation], in Liver (PMID 24946281)
- diallyl disulfide inhibits the reaction [Ethanol results in increased lipid oxidation], in Liver (PMID 35526736)
- diallyl disulfide inhibits the reaction [[Ethanol results in increased lipid oxidation] which results in increased abundance of Malondialdehyde], in Liver (PMID 35526736)
- [Dietary Fats co-treated with Cholesterol, Dietary co-treated with Dietary Sucrose co-treated with Fructose co-treated with Ethanol] results in increased lipid oxidation, in Liver (PMID 37271273)
- [[Dietary Fats co-treated with Cholesterol, Dietary co-treated with Dietary Sucrose co-treated with Fructose co-treated with Ethanol] results in increased lipid oxidation] which results in increased abundance of Malondialdehyde, in Liver (PMID 37271273)
- [Ethanol co-treated with Hydrochloric Acid] results in increased lipid oxidation, in Gastric Mucosa (PMID 25478868, 32006539)
- [[Ethanol co-treated with Hydrochloric Acid] results in increased lipid oxidation] which results in increased abundance of Lipid Peroxides, in Gastric Mucosa (PMID 32006539)
- [Ethanol co-treated with Lipopolysaccharides co-treated with Acetylcysteine] results in increased lipid oxidation, in Liver (PMID 37860953)
- [[Ethanol co-treated with Lipopolysaccharides co-treated with Acetylcysteine] results in increased lipid oxidation] which results in increased abundance of Malondialdehyde, in Liver (PMID 37860953)
- [Ethanol co-treated with Lipopolysaccharides co-treated with Silymarin] results in increased lipid oxidation, in Liver (PMID 37860953)
- [[Ethanol co-treated with Lipopolysaccharides co-treated with Silymarin] results in increased lipid oxidation] which results in increased abundance of Malondialdehyde, in Liver (PMID 37860953)
- [Ethanol co-treated with Lipopolysaccharides] results in increased lipid oxidation, in Liver (PMID 37860953)
- [[Ethanol co-treated with Lipopolysaccharides] results in increased lipid oxidation] which results in increased abundance of Malondialdehyde, in Liver (PMID 37860953)
- Ethanol promotes the reaction [mephedrone results in increased lipid oxidation], in Frontal Lobe (PMID 26747301)
- Ethanol promotes the reaction [mephedrone results in increased lipid oxidation], in Hippocampus (PMID 26747301)
- Ethanol promotes the reaction [[mephedrone results in increased lipid oxidation] which results in increased abundance of Malondialdehyde], in Frontal Lobe (PMID 26747301)
- Ethanol promotes the reaction [[mephedrone results in increased lipid oxidation] which results in increased abundance of Malondialdehyde], in Hippocampus (PMID 26747301)
- Ethanol results in increased lipid oxidation, in Liver (PMID 20067348, 24946281, 35526736)
- [Ethanol results in increased lipid oxidation] which results in increased abundance of Malondialdehyde, in Liver (PMID 35526736, 37271273, 39988212)
- [ethylene dichloride co-treated with Ethanol] results in increased lipid oxidation, in Brain (PMID 30664321)
- [[ethylene dichloride co-treated with Ethanol] results in increased lipid oxidation] which results in increased abundance of Malondialdehyde, in Brain (PMID 30664321)
- [lupeol binds to stearic acid] inhibits the reaction [[Ethanol co-treated with Hydrochloric Acid] results in increased lipid oxidation], in Gastric Mucosa (PMID 32006539)
- [lupeol binds to stearic acid] inhibits the reaction [[[Ethanol co-treated with Hydrochloric Acid] results in increased lipid oxidation] which results in increased abundance of Lipid Peroxides], in Gastric Mucosa (PMID 32006539)
- Thalidomide inhibits the reaction [[Ethanol co-treated with Hydrochloric Acid] results in increased lipid oxidation], in Gastric Mucosa (PMID 25478868)
- Zanamivir inhibits the reaction [[Ethanol results in increased lipid oxidation] which results in increased abundance of Malondialdehyde], in Liver (PMID 39988212)
- acanthoic acid inhibits the reaction [Ethanol results in increased lipopolysaccharide transport], in Serum (PMID 28964808)
- acanthoic acid inhibits the reaction [[Ethanol results in increased lipopolysaccharide transport] which results in increased abundance of Lipopolysaccharides], in Serum (PMID 28964808)
- Ethanol results in increased lipopolysaccharide transport, in Serum (PMID 28964808)
- [Ethanol results in increased lipopolysaccharide transport] which results in increased abundance of Lipopolysaccharides, in Serum (PMID 28964808)
- Ethanol affects locomotion involved in locomotory behavior (PMID 19091803, 31524960)
- [Ethanol affects sensitization] which results in increased locomotion involved in locomotory behavior (PMID 23291223)
- [Ethanol co-treated with Dronabinol] affects locomotion involved in locomotory behavior (PMID 31524960)
- Ethanol results in increased locomotion involved in locomotory behavior (PMID 29018328)
- [KIF3A protein affects the susceptibility to Ethanol] which affects locomotory exploration behavior (PMID 34492310)
- Ethanol results in decreased long-term synaptic potentiation, in Hippocampus (PMID 30143782)
- Roscovitine inhibits the reaction [Ethanol results in decreased long-term synaptic potentiation], in Hippocampus (PMID 30143782)
- Ethanol results in decreased lymphocyte homeostasis, in Blood (PMID 34808223)
- Ethanol promotes the reaction [Galactose results in decreased maintenance of blood-brain barrier], in Brain (PMID 33516661)
- Ethanol promotes the reaction [lipopolysaccharide, E coli O55-B5 results in decreased maintenance of blood-brain barrier], in Brain (PMID 33516661)
- Ethanol affects manganese ion homeostasis, in Blood (PMID 34590183)
- Ethanol affects manganese ion homeostasis, in Liver (PMID 34590183)
- Ethanol affects manganese ion homeostasis, in Brain (PMID 34590183)
- [Ethanol affects manganese ion homeostasis] which results in increased abundance of Manganese, in Blood (PMID 34590183)
- [Ethanol affects manganese ion homeostasis] which results in increased abundance of Manganese, in Liver (PMID 34590183)
- [Ethanol affects manganese ion homeostasis] which results in increased abundance of Manganese, in Brain (PMID 34590183)
- [Ethanol co-treated with Dietary Fats] results in increased membrane lipid catabolic process, in Liver (PMID 35863473)
- [Ethanol results in increased membrane lipid catabolic process] which results in increased abundance of Malondialdehyde, in Hepatocytes, Cells, Cultured (PMID 27198676)
- Ethanol results in decreased memory (PMID 29800586)
- Memantine inhibits the reaction [Ethanol results in decreased memory] (PMID 29800586)
- Dexmedetomidine inhibits the reaction [Ethanol results in increased microglial cell activation], in Dentate Gyrus, Microglia (PMID 31954762)
- Ethanol results in increased microglial cell activation, in Dentate Gyrus, Microglia (PMID 31954762)
- Ethanol results in increased microglial cell activation, in Dentate Gyrus (PMID 36402194)
- Ethanol affects midbrain development, in Embryo, Mammalian, Mesencephalon (PMID 19091803)
- Folic Acid inhibits the reaction [Ethanol affects midbrain development], in Embryo, Mammalian, Mesencephalon (PMID 19091803)
- Ethanol affects mitochondrion organization, in Liver, Mitochondria (PMID 33017621)
- Ethanol promotes the reaction [Mirtazapine results in decreased mitochondrion organization], in Heart, Mitochondria (PMID 35066094)
- 1-pentyl-3-(1-naphthoyl)indole promotes the reaction [Ethanol affects motor behavior] (PMID 33068620)
